DDIT4
Organism: Homo sapiens
Identifier: Q9NX09
Protein name: DNA damage-inducible transcript 4 protein

Regulation collected from pathway and interaction resources:
- GSK3B (Glycogen synthase kinase-3 beta) inhibits DDIT4 [ACSN, REACH, SIGNOR, Sparser; PMID 19557001, 23717519]
- PRKN (E3 ubiquitin-protein ligase parkin) inhibits DDIT4 [SIGNOR; PMID 25101677]
- TP53 (Cellular tumor antigen p53) activates DDIT4 [SPIKE, Wang; PMID 18431400]
- TXNIP (Thioredoxin-interacting protein) activates DDIT4 [SIGNOR; PMID 21460850]
- ATF4 (Cyclic AMP-dependent transcription factor ATF-4) induces transcription of DDIT4 [ExTRI, GEREDB, HOCOMOCO, ReMap, SIGNOR, TRRUST, DoRothEA confidence A; PMID 19059405, 19114033, 19439225]
- CEBPG (CCAAT/enhancer-binding protein gamma) induces transcription of DDIT4 [ExTRI, NTNU.Curated; PMID 15751966, 16008523, 19439225]
- ELK1 (ETS domain-containing protein Elk-1) induces transcription of DDIT4 [DoRothEA-reviews, ExTRI, NTNU.Curated, DoRothEA confidence A; PMID 15751966, 16008523, 19687146]
- HIF1A (Hypoxia-inducible factor 1-alpha) induces transcription of DDIT4 [DoRothEA-A, GEREDB, HTRIdb, PAZAR, TFe, DoRothEA confidence A; PMID 17307335, 19828020, 20176937]
- SP1 (Transcription factor Sp1) induces transcription of DDIT4 [ExTRI, GEREDB, NTNU.Curated, ReMap, RegNetwork, TRED, DoRothEA confidence B; PMID 15180327, 17307335]
- TP53 (Cellular tumor antigen p53) induces transcription of DDIT4 [DoRothEA-reviews, GEREDB, PAZAR, ReMap, RegNetwork, TRED, DoRothEA confidence A; PMID 19210572, 18431400]
- CEBPB (CCAAT/enhancer-binding protein beta) induces transcription of DDIT4 [ExTRI, GEREDB, NTNU.Curated; PMID 19439225]
- EPAS1 (Endothelial PAS domain-containing protein 1) regulates transcription of DDIT4 [PAZAR, ReMap, DoRothEA confidence B; PMID 20061373]
- FOXP3 (Forkhead box protein P3) regulates transcription of DDIT4 [HTRIdb; PMID 20554955]
- NFATC3 (Nuclear factor of activated T-cells, cytoplasmic 3) induces transcription of DDIT4 [ExTRI, NTNU.Curated; PMID 22696685]
- VDR (Vitamin D3 receptor) induces transcription of DDIT4 [ExTRI, NTNU.Curated, PAZAR, ReMap, TRRUST, DoRothEA confidence A; PMID 21123297]
- Transcription factors without a cited paper, each regulates transcription of DDIT4: E2F1 [PAZAR, ReMap, RegNetwork, TRED, DoRothEA confidence A]
- hsa-miR-181a-5p targets the mRNA of DDIT4 [miRTarBase; PMID 21274007]
- hsa-miR-221 targets the mRNA of DDIT4 [miRTarBase, miRecords; PMID 20018759]
- hsa-miR-30c targets the mRNA of DDIT4 [miRTarBase; PMID 23144934]
- hsa-miR-496 targets the mRNA of DDIT4 [miRTarBase; PMID 32982585]
- Phosphorylation at Thr23 by GSK3B [REACH, SIGNOR, Sparser; PMID 23717519]
- Phosphorylation at Thr25 by GSK3B [REACH, SIGNOR, Sparser; PMID 23717519]
- Binding partners, no direction known: HSPA4 [HPRD, SPIKE; PMID 16713569]; LRIF1 [HPRD, SPIKE; PMID 16169070]

Intercellular roles and location: intracellular